L-threonine biosynthesis in Streptococcus sanguinis (strain SK36)

Class: Amino-acid biosynthesis

Sub-pathway: L-threonine from L-aspartate
Step 4 of 5: Homoserine kinase, gene thrB (SSA_1044), UniProt A3CMQ4, EC 2.7.1.39
  L-homoserine + ATP = O-phospho-L-homoserine + ADP + H(+) [RHEA:13985]
  Location: Cytoplasm
  Function: Catalyzes the ATP-dependent phosphorylation of L-homoserine to L-homoserine phosphate.
  Evidence for the pathway: by sequence model
